L-isoleucine biosynthesis in Anaeromyxobacter sp. (strain Fw109-5)

Class: Amino-acid biosynthesis

Sub-pathway: L-isoleucine from 2-oxobutanoate
Step 3 of 4: Dihydroxy-acid dehydratase, gene ilvD (Anae109_4269), UniProt A7HIA1, EC 4.2.1.9
  (2R)-2,3-dihydroxy-3-methylbutanoate => 3-methyl-2-oxobutanoate + H2O [RHEA:24809]
  (2R,3R)-2,3-dihydroxy-3-methylpentanoate => (S)-3-methyl-2-oxopentanoate + H2O [RHEA:27694]
  Cofactors: [2Fe-2S] cluster, Mg(2+)
  Evidence for the pathway: by sequence model
